One subsystem of OptFlux repository model iMA871, a genome-scale metabolic model of an organism that the file does not name: 1 reaction and 6 genes.

reaction | equation | compartment | EC | gene rule | PMID
Alpha-galactosidase (melibiase) (aglA, aglC) | Melibiose_C12H22O11 + H2O_H2O => D-Galactose_C6H12O6 + alpha-D-Glucose_C6H12O6 | extracellular | 3.2.1.22 | (((((g212736 or g212736) or g172232) or g207264) or g37736) or g39180) or g185285 | -

Genes: g212736, g172232, g207264, g37736, g39180, g185285

Subsystem: Melibiose